KRT7 (Homo sapiens): relations recorded in Comparative Toxicogenomics Database
Pathway Commons computed the links between genes from records about chemicals. Many just mean that two genes share a chemical or a treatment in the cited papers.

KRT7 has its expression controlled by HDAC6 [PMID 22552774]; KRT7-AS [PMID 33656867]; NOG [PMID 27188386]; TGFB1 [PMID 30165855].
KRT7 has its state changed by FLOT1 [PMID 22669515, 25895662]; FLOT2 [PMID 22669515, 25895662].
KRT7 is affected by (-)-demecolcine [PMID 23649840]; 17beta-estradiol [PMID 19484750, 30165855]; 2,3,7,8-tetrachlorodibenzodioxine [PMID 21410761]; 3-Nitrobenzanthrone [PMID 34036453]; 8'-apo-beta,psi-caroten-8'-al [PMID 17034753]; 9-cis-retinoic acid [PMID 15982314, 17034753]; Arsenic Trioxide [PMID 25419056]; BKM120 [PMID 36139627]; Bisphenol B [PMID 34186270]; Butylbenzyl phthalate [PMID 22552774]; Copper [PMID 20971185]; Lactic Acid [PMID 30851411]; N(alpha)-methyl-L-tryptophan [PMID 31054353]; Selenium [PMID 19244175]; Silver [PMID 28959546]; Vincristine [PMID 23649840]; acrolein [PMID 20015449, 32699268]; aflatoxin [PMID 34561900]; all-trans-4-oxoretinoic acid [PMID 15982314, 17034753]; all-trans-4-oxoretinol [PMID 17034753]; all-trans-retinoic acid [PMID 15982314, 17034753, 17185354, 21934132]; all-trans-retinol [PMID 17034753]; alpha-pinene [PMID 32699268]; aristolochic acid A [PMID 33212167]; arsenite(3-) [PMID 19716837].
KRT7 is affected by benzo[a]pyrene [PMID 24464499, 27901495]; benzo[a]pyrene diol epoxide I [PMID 19150397]; beta-carotene [PMID 17034753]; bisphenol A [PMID 25047013, 25181051, 27685785, 32145629, 34186270, 34947998]; bisphenol F [PMID 34186270]; cadmium atom [PMID 19716837, 33040242, 36602393]; calcitriol [PMID 26485663]; cannabidiol [PMID 27918106]; chloropicrin [PMID 26352163, 28476498]; cisplatin [PMID 27392435]; cobalt dichloride [PMID 19320972, 19376846]; crocidolite asbestos [PMID 28056339]; cyclosporin A [PMID 27989131]; dibutyl phthalate [PMID 22552774]; dorsomorphin [PMID 27188386]; entinostat [PMID 26272509, 27188386]; formaldehyde [PMID 23649840]; iron molecular entity [PMID 28483490]; isotretinoin [PMID 15982314]; kojic acid [PMID 16595896]; lamivudine [PMID 15784690]; methylarsonous acid [PMID 18448484, 19716837, 20375083, 22108045]; nickel atom [PMID 24768652, 25583101]; ozone [PMID 32699268]; perfluorobutyric acid [PMID 36251517].
KRT7 is affected by perfluorooctane-1-sulfonic acid [PMID 27153767]; perfluorooctanoic acid [PMID 36251517]; phenylmercury acetate [PMID 26272509, 27188386]; progesterone [PMID 18497975]; quartz [PMID 27917503]; silicon dioxide [PMID 25895662, 27917503]; sodium arsenite [PMID 18448484, 19524636]; sotorasib [PMID 36139627]; sulforaphane [PMID 31838189]; tetrathiomolybdate(2-) [PMID 37290678]; titanium dioxide [PMID 30910687]; trametinib [PMID 36139627]; valproic acid [PMID 23179753, 24383497, 26272509, 27188386, 29154799]; volatile organic compound [PMID 32699268]; zidovudine [PMID 15784690].